CES2 (carboxylesterase 2)
Signalling relations curated in SPIKE. Organism: Homo sapiens.

- Member of: carboxylesterase* (family)